# immunoglobulin superfamily DCC subclass member 3
KEGG ortholog K22654
Symbol: IGDCC3, PUNK

## Functional classification
* KEGG Orthology (KO) > Brite Hierarchies > Protein families: signaling and cellular processes > Cell adhesion molecules
* Cell adhesion molecules > Immunoglobulin superfamily > PUNC

## Genes in model organisms
* Homo sapiens (human): IGDCC3
* Mus musculus (house mouse): Igdcc3
* Rattus norvegicus (rat): Igdcc3
* Danio rerio (zebrafish): 101882472, igdcc3, si:ch211-57n23.4

## References
* Salbaum JM. Genomic structure and chromosomal localization of the mouse gene Punc. Mamm Genome 10:107-11 (1999) PMID:9922388
